Complex: Coatomer-Arf1 complex
Species: Oryctolagus cuniculus
Database: CORUM
Description: The authors describe that ARF1-GTP is tightly bound to the membrane and coatomer can be recruited from the cytosol to the Golgi membrane only after binding ARF1-GTP. Since the proteins from rabbit were not available in the UniProt database at the time of annotation, the orthologous proteins from mouse were used.
Functions: protein transport; protein transporter activity; membrane budding; vesicle organization; transport vesicle; Golgi apparatus
Cell line: liver
Purification: cosedimentation through density gradients
Reference: PMID 9482852

Subunits (8):
- ARCN1 (archain 1 coat protein complex I subunit delta): Coatomer subunit delta
- ARF1 (ARF GTPase 1): ADP-ribosylation factor 1
- COPA (coat protein complex I subunit alpha): Coatomer subunit alpha
- COPB1 (coat protein complex I subunit beta 1): Coatomer subunit beta
- COPB2 (coat protein complex I subunit beta 2): Coatomer subunit beta'
- COPE (coat protein complex I subunit epsilon): Coatomer subunit epsilon
- COPG1 (coat protein complex I subunit gamma 1): Coatomer subunit gamma-1
- COPZ1 (coat protein complex I subunit zeta 1): Coatomer subunit zeta-1
